3,4,3',4'-tetrachlorobiphenyl
Oryctolagus cuniculus, Comparative Toxicogenomics Database, MeSH C028451

Interactions in context:
- [3,4,3',4'-tetrachlorobiphenyl co-treated with 3,4,5,3',4'-pentachlorobiphenyl co-treated with 3,4,5,3',4',5'-hexachlorobiphenyl] results in increased expression of CYP1A1 mRNA (PMID 15808785)
- [3,4,3',4'-tetrachlorobiphenyl co-treated with 3,4,5,3',4'-pentachlorobiphenyl co-treated with 3,4,5,3',4',5'-hexachlorobiphenyl] results in increased expression of CYP1B1 mRNA (PMID 15808785)
- [3,4,3',4'-tetrachlorobiphenyl co-treated with 3,4,5,3',4'-pentachlorobiphenyl co-treated with 3,4,5,3',4',5'-hexachlorobiphenyl] results in decreased expression of HIF1A mRNA (PMID 15808785)
- [3,4,3',4'-tetrachlorobiphenyl co-treated with 3,4,5,3',4'-pentachlorobiphenyl co-treated with 3,4,5,3',4',5'-hexachlorobiphenyl] results in increased expression of KDR mRNA (PMID 15808785)
- [3,4,3',4'-tetrachlorobiphenyl co-treated with 3,4,5,3',4'-pentachlorobiphenyl co-treated with 3,4,5,3',4',5'-hexachlorobiphenyl] results in increased expression of PTGS2 mRNA (PMID 15808785)
